very low density lipoprotein triglyceride
Mus musculus, Comparative Toxicogenomics Database, MeSH C030106

Interactions in context:
- FGF21 gene mutant form inhibits the reaction [Fructose results in increased secretion of very low density lipoprotein triglyceride] (PMID 28123933)
- FGF21 gene mutant form results in decreased secretion of very low density lipoprotein triglyceride (PMID 28123933)
- PPARGC1B results in increased abundance of very low density lipoprotein triglyceride (PMID 17932310)
- SIRT7 gene mutant form results in decreased secretion of very low density lipoprotein triglyceride (PMID 24210820)

Effects on cell and tissue processes:
- [EZH2 gene mutant form results in increased lipoprotein metabolic process] which results in decreased abundance of very low density lipoprotein triglyceride, in Plasma (PMID 30971429)
- [Fructose results in increased very-low-density lipoprotein particle assembly] which results in increased secretion of very low density lipoprotein triglyceride, in Serum (PMID 28123933)
